Glafenine
Homo sapiens, Comparative Toxicogenomics Database, MeSH D005897

Glafenine results in decreased activity of protein:
- CYP1A1, CYP1B1 (PMID 33814510)

Glafenine results in increased expression of mRNA:
- DDIT3 (PMID 24136188)

Interactions in context:
- Glafenine binds to and results in increased activity of NR4A2 protein (PMID 31175960)

Effects on cell and tissue processes:
- Buthionine Sulfoximine inhibits the reaction [Glafenine results in decreased ATP biosynthetic process], in Hep G2 Cells (PMID 29407385)
- Glafenine results in decreased ATP biosynthetic process, in Hepatocytes, Cell Line, Tumor (PMID 29407385)
- Glafenine results in decreased ATP biosynthetic process, in Hep G2 Cells (PMID 29407385)
